Caption: The uptake and synthesis of AI-2 in E. coli. AI-2 was transported into the cell by LsrACDB. LsrK was involved in the following phosphorylation of AI-2 signal molecule. When AI-2-P was accumulated to a specific value, the repression of lsr operon caused by LsrR was relieved. And then, the AI-2-P was degraded by LsrFG. AI-2 is the byproducts of the activated methyl cycle (AMC) and the process of AI-2 synthesis were depicted. Moreover, there is another pathway directing the conversion from SAH to HCY to complete the AMC, i.e. one-step conversion by SAH hydrolase (SahH). However, there was no AI-2 produced through the second route
Paper: Regulation of bacteria population behaviors by AI-2 “consumer cells” and “supplier cells”. Yufen Quan, et al. BMC Microbiol. 2017;17:198. PMC5605969, F1
Pathway figure: The uptake and synthesis of AI-2 in E
